Organism: Synechococcus sp. (strain ATCC 27144 / PCC 6301 / SAUG 1402/1) (Anacystis nidulans)

Member: Elongation factor P, gene efp (syc1545_d), UniProt Q5N1T5
  Location: Cytoplasm
  Function: Involved in peptide bond synthesis. Stimulates efficient translation and peptide-bond synthesis on native or reconstituted 70S ribosomes in vitro. Probably functions indirectly by altering the affinity of the ribosome for aminoacyl-tRNA, thus increasing their reactivity as acceptors for peptidyl transferase.
  Evidence for the pathway: by sequence model

Pathway: polypeptide chain elongation (protein biosynthesis) in Synechococcus sp. (strain ATCC 27144 / PCC 6301 / SAUG 1402/1) (Anacystis nidulans).
